# GADD45G
Organism: Homo sapiens
Identifier: O95257
Protein name: Growth arrest and DNA damage-inducible protein GADD45 gamma

Regulation collected from pathway and interaction resources:
MAP3K4 (Mitogen-activated protein kinase kinase kinase 4) acts on GADD45G [HINT, HPRD, InnateDB, IntAct, Lit-BM-17, PhosphoPoint, SPIKE, Wang; PMID 12052864, 33961781, 9827804, 17145710]
CDK1 (Cyclin-dependent kinase 1) acts on GADD45G [DIP, HINT, HPRD, PhosphoPoint, SPIKE; PMID 10973963, 12124778, 16713569]
VDR (Vitamin D3 receptor) activates GADD45G [SPIKE; PMID 20739400]
Signalling regulators without a cited paper, each inhibits GADD45G: AR [Wang]
Signalling regulators without a cited paper, each activates GADD45G: IL12A, IL12B, IL12RB1, IL12RB2, IL18, IL18R1, IL18RAP, JAK2, TYK2 [Wang]; TP53 [KEGG, Wang]
Signalling regulators without a cited paper, each acts on GADD45G: TRIM24 [PhosphoPoint]
CEBPB (CCAAT/enhancer-binding protein beta) induces transcription of GADD45G [RegNetwork, TRED, TRRUST, DoRothEA confidence A; PMID 11012671]
CEBPD (CCAAT/enhancer-binding protein delta) induces transcription of GADD45G [ARACNe-GTEx, RegNetwork, TRED, TRRUST, DoRothEA confidence A; PMID 11012671]
CREB1 (Cyclic AMP-responsive element-binding protein 1) induces transcription of GADD45G [ExTRI, NTNU.Curated; PMID 22607375]
NFKB1 complex induces transcription of GADD45G [ExTRI, TRRUST; PMID 23681230]
NFKB1 (Nuclear factor NF-kappa-B p105 subunit) induces transcription of GADD45G [KEGG, TRRUST, DoRothEA confidence A; PMID 23681230]
NFKB1+NFKB2 complex induces transcription of GADD45G [ExTRI, TRRUST; PMID 23681230]
NFKB1+REL complex induces transcription of GADD45G [ExTRI, TRRUST; PMID 23681230]
NFKB1+RELA complex induces transcription of GADD45G [ExTRI, TRRUST; PMID 23681230]
NFKB1+RELB complex induces transcription of GADD45G [ExTRI, TRRUST; PMID 23681230]
NFKB2 complex induces transcription of GADD45G [ExTRI, TRRUST; PMID 23681230]
NFKB2+REL complex induces transcription of GADD45G [ExTRI, TRRUST; PMID 23681230]
NFKB2+RELA complex induces transcription of GADD45G [ExTRI, TRRUST; PMID 23681230]
NFKB2+RELB complex induces transcription of GADD45G [ExTRI, TRRUST; PMID 23681230]
NR2E1 (Nuclear receptor subfamily 2 group E member 1) represses transcription of GADD45G [Pavlidis2021; PMID 22194602]
REL complex induces transcription of GADD45G [ExTRI, TRRUST; PMID 23681230]
RELA complex induces transcription of GADD45G [ExTRI, TRRUST; PMID 23681230]
RELA (Transcription factor p65) induces transcription of GADD45G [KEGG, TRRUST, DoRothEA confidence A; PMID 23681230]
RELA+RELB complex induces transcription of GADD45G [ExTRI, TRRUST; PMID 23681230]
RELB complex induces transcription of GADD45G [ExTRI, TRRUST; PMID 23681230]
REL+RELA complex induces transcription of GADD45G [ExTRI, TRRUST; PMID 23681230]
REL+RELB complex induces transcription of GADD45G [ExTRI, TRRUST; PMID 23681230]
SIRT1 (NAD-dependent protein deacetylase sirtuin-1) induces transcription of GADD45G [NTNU.Curated; PMID 23681230]
SMAD1 (SMAD family member 1) induces transcription of GADD45G [SIGNOR; PMID 22219353]
SMAD5 (SMAD family member 5) induces transcription of GADD45G [SIGNOR; PMID 22219353]
STAT3 (Signal transducer and activator of transcription 3) represses transcription of GADD45G [ExTRI, NTNU.Curated; PMID 23681230]
Transcription factors without a cited paper, each regulates transcription of GADD45G: ESR1 [PAZAR, RegNetwork, TRED, DoRothEA confidence A]
Transcription factors without a cited paper, each induces transcription of GADD45G: TP53 [KEGG, KEGG-MEDICUS, PAZAR, DoRothEA confidence A]
Binding partners, no direction known: AFAP1L1 [HuRI, IntAct; PMID 25416956, 31515488, 32296183]; ARPC5L [HuRI, IntAct; PMID 21988832, 32296183]; CDAN1 [DIP, Lit-BM-17; PMID 11022036]; CDKN1A [HINT, HPRD, Lit-BM-17, SPIKE; PMID 10455148, 11022036, 16189514]; CEP126 [Lit-BM-17, SPIKE; PMID 15383276, 17145710]; EEF1A1 [HPRD, Lit-BM-17, SPIKE; PMID 15383276, 21900206, 16713569]; EEF1G [HPRD, SPIKE; PMID 15383276, 16713569]; ESR1 [HPRD, SPIKE; PMID 10872826, 16713569]; FOXO6 [KEGG]; GADD45GIP1 [HPRD, Lit-BM-17, SPIKE; PMID 12716909]; GDF9 [HPRD, SPIKE; PMID 15383276, 16713569]; HAP1 [HPRD, Lit-BM-17; PMID 15383276]; IKBKG [InnateDB, Lit-BM-17; PMID 20098747]; KAT5 [HPRD, Lit-BM-17, SPIKE; PMID 15383276, 16713569]; LRIF1 [HPRD, HuRI, IntAct, SPIKE; PMID 15383276, 32296183]; LUC7L [HPRD, SPIKE; PMID 15383276, 16713569]; LUC7L2 [HPRD, Lit-BM-17, SPIKE; PMID 15383276, 21900206, 16713569]; MED31 [HPRD, Lit-BM-17, SPIKE; PMID 15383276, 16713569]; PIAS4 [HPRD, SPIKE; PMID 15383276, 16713569]; PPARA [HPRD, SPIKE; PMID 10872826, 16189514]; PPARD [HPRD, SPIKE; PMID 10872826, 16189514]; PPARG [HPRD, SPIKE; PMID 10872826, 16713569]; PTN [HPRD, SPIKE; PMID 15383276, 16713569]; PTPRK [HPRD, SPIKE; PMID 15383276, 16713569]; RARA [HPRD, SPIKE; PMID 10872826]; RWDD2B [HPRD, HuRI, IntAct, SPIKE; PMID 16189514, 25416956, 31515488, 32296183]; RXRA [HPRD, SPIKE; PMID 10872826, 16713569]; TSNAX [HPRD, HuRI, IntAct, SPIKE; PMID 16189514, 32296183]; UTP14A [HPRD, IntAct, Lit-BM-17, SPIKE; PMID 15383276, 21900206, 16713569]

Intercellular roles and location: intracellular